L-isoleucine-(+)-7-isojasmonate + NADPH + O2 + H(+) = L-isoleucine-(+)-12-hydroxy-7-isojasmonate + NADP(+) + H2O
Rhea reaction RHEA:54808

Left side:
- L-isoleucine-(+)-7-isojasmonate [N-[(+)-7-isojasmonyl]-L-isoleucinate]: CHEBI:136180; formula C18H28NO4, charge -1; SMILES CC/C=C\C[C@@H]1C(=O)CC[C@@H]1CC(=O)N[C@H](C(=O)[O-])[C@@H](C)CC
- NADPH [NADPH(4−)]: CHEBI:57783; formula C21H26N7O17P3, charge -4; SMILES NC(=O)C1=CN([C@@H]2O[C@H](COP(=O)([O-])OP(=O)([O-])OC[C@H]3O[C@@H](n4cnc5c(N)ncnc54)[C@H](OP(=O)([O-])[O-])[C@@H]3O)[C@@H](O)[C@H]2O)C=CC1
- O2 [dioxygen]: CHEBI:15379; formula O2, charge 0; SMILES O=O
- H(+) [hydron]: CHEBI:15378; formula H, charge 1; SMILES [H+]
Right side:
- L-isoleucine-(+)-12-hydroxy-7-isojasmonate [N-[(+)-12-hydroxy-7-isojasmonyl]-L-isoleucinate]: CHEBI:136181; formula C18H28NO5, charge -1; SMILES CC[C@H](C)[C@H](NC(=O)C[C@H]1CCC(=O)[C@H]1C/C=C\CCO)C(=O)[O-]
- NADP(+) [NADP(3−)]: CHEBI:58349; formula C21H25N7O17P3, charge -3; SMILES NC(=O)c1ccc[n+]([C@@H]2O[C@H](COP(=O)([O-])OP(=O)([O-])OC[C@H]3O[C@@H](n4cnc5c(N)ncnc54)[C@H](OP(=O)([O-])[O-])[C@@H]3O)[C@@H](O)[C@H]2O)c1
- H2O [water]: CHEBI:15377; formula H2O, charge 0; SMILES O
Reaction SMILES (left to right): CC/C=C\C[C@@H]1C(=O)CC[C@@H]1CC(=O)N[C@H](C(=O)[O-])[C@@H](C)CC.NC(=O)C1=CN([C@@H]2O[C@H](COP(=O)([O-])OP(=O)([O-])OC[C@H]3O[C@@H](N4C=NC5=C4N=CN=C5N)[C@H](OP(=O)([O-])[O-])[C@@H]3O)[C@@H](O)[C@H]2O)C=CC1.O=O.[H+]>>CC[C@H](C)[C@H](NC(=O)C[C@H]1CCC(=O)[C@H]1C/C=C\CCO)C(=O)[O-].NC(=O)C1=CC=C[N+]([C@@H]2O[C@H](COP(=O)([O-])OP(=O)([O-])OC[C@H]3O[C@@H](N4C=NC5=C4N=CN=C5N)[C@H](OP(=O)([O-])[O-])[C@@H]3O)[C@@H](O)[C@H]2O)=C1.[H]O[H]
Status: approved, chemically balanced.
Gene Ontology function: GO:0052694 jasmonoyl-isoleucine-12-hydroxylase activity
Cross-references: MetaCyc RXN-12421
Specific form of: a jasmonyl-L-isoleucinate + NADPH + O2 + H(+) = L-isoleucine-12-hydroxyjasmonate + NADP(+) + H2O (RHEA:55164)

Enzymes curated in Swiss-Prot (1 proteins, 1 organisms):
- Arabidopsis thaliana (Mouse-ear cress): CYP94B3, Cytochrome P450 94B3 (Q9SMP5; physiological direction left-to-right; experimental; PMID:21576464)

Literature: PMID:21576464
